PDPR2P (Homo sapiens): relations recorded in Comparative Toxicogenomics Database

PDPR2P is affected by gold molecular entity [PMID 34973136].